Pathway: L-histidine degradation into L-glutamate
Organism: Myxococcus xanthus (strain DK1622)

Class: Amino-acid degradation

Sub-pathway: N-formimidoyl-L-glutamate from L-histidine
Step 1 of 3: Histidine ammonia-lyase, gene hutH (MXAN_3465), UniProt Q1D6R1, EC 4.3.1.3
  L-histidine = trans-urocanate + NH4(+) [RHEA:21232]
  Location: Cytoplasm
  Evidence for the pathway: by sequence model
Step 3 of 3: Imidazolonepropionase, gene hutI (MXAN_4345), UniProt Q1D4A5, EC 3.5.2.7
  4-imidazolone-5-propanoate + H2O = N-formimidoyl-L-glutamate [RHEA:23660]
  Cofactors: Zn(2+), Fe(3+)
  Location: Cytoplasm
  Function: Catalyzes the hydrolytic cleavage of the carbon-nitrogen bond in imidazolone-5-propanoate to yield N-formimidoyl-L-glutamate. It is the third step in the universal histidine degradation pathway.
  Evidence for the pathway: by sequence model
